Non-Canonical Role of IKKA in the Regulation of STAT1 Phosphorylation in Antiviral Signaling
Non-Canonical Role of IKKα in the Regulation of STAT1 Phosphorylation in Antiviral Signaling. Fei Xing, et al. PLoS One. 2016;11(12):e0168696. PMC5167405, F8

In addition to participating in the IKK complex to activate the canonical antiviral signaling pathway, IKKα mediates type I IFN expression (a long dashed dotted line: A). IKKα could directly activate STAT1 phosphorylation in a type I IFN-independent manner (a dashed line: B). IKKα-meditated cytokine expression likely activates STAT1 via a type I IFN-independent positive feedback loop (red line: C).

Text mining of the figure suggests these Homo sapiens genes: MAVS, STAT1, TBK1, IRF3, IL6, TYK2, JAK1
Text mining of the figure suggests these Mus musculus genes: Mavs, Stat1, Tbk1, Irf3, Il6, Tyk2, Jak1
